Organism: Mus musculus

Ligands in cell-cell communication lists:
Tg (Thyroglobulin): listed by Baccin 2020, Cain 2020, CellTalkDB, ConnectomeDB2025, LIANA mouse consensus, NicheNet v1, Skelly 2018, Yuzwa 2016; inferred from the human pair; predicted; secreted ligand; curators' verdict: not expressed; PMID 10702280, 9492085
Agt (Angiotensinogen): listed by Baccin 2020, Cain 2020, CellTalkDB, ConnectomeDB2025, LIANA mouse consensus, NicheNet v1, Skelly 2018; inferred from the human pair; secreted ligand; curators' verdict: not expressed; PMID 20966072, 15467006
Apob (Apolipoprotein B-100): listed by Baccin 2020, Cain 2020, CellTalkDB, ConnectomeDB2025, LIANA mouse consensus, NicheNet v1, Skelly 2018; inferred from the human pair; predicted; secreted ligand; curators' verdict: not expressed; PMID 10330424, 7642623
Apoe (Apolipoprotein E): listed by Baccin 2020, Cain 2020, CellTalkDB, ConnectomeDB2025, LIANA mouse consensus, NicheNet v1, Skelly 2018; predicted; ecm ligand; curators' verdict: not expressed; PMID 11421580
Plau (Urokinase-type plasminogen activator): listed by Baccin 2020, Cain 2020, CellTalkDB, ConnectomeDB2025, LIANA mouse consensus, NicheNet v1, Skelly 2018; inferred from the human pair; predicted; secreted ligand; curators' verdict: not expressed; PMID 8307187, 7673355, 8344937
Serpine1 (Plasminogen activator inhibitor 1): listed by Baccin 2020, Cain 2020, CellTalkDB, ConnectomeDB2025, LIANA mouse consensus, NicheNet v1, Skelly 2018; inferred from the human pair; predicted; ecm ligand; curators' verdict: not expressed; PMID 8626514, 8344937
Shh (Sonic hedgehog protein): listed by Baccin 2020, Cain 2020, CellTalkDB, ConnectomeDB2025, LIANA mouse consensus, NicheNet v1, Skelly 2018; predicted; secreted ligand; curators' verdict: not expressed; PMID 26439398, 22340494, 11964399
Lcn2 (Neutrophil gelatinase-associated lipocalin): listed by Baccin 2020, Cain 2020, CellTalkDB, ConnectomeDB2025, LIANA mouse consensus, Skelly 2018; inferred from the human pair; secreted ligand; curators' verdict: not expressed; PMID 16718606, 15670845
Lrpap1 (Alpha-2-macroglobulin receptor-associated protein): listed by Baccin 2020, Cain 2020, ConnectomeDB2025, LIANA mouse consensus, NicheNet v1, Skelly 2018; inferred from the human pair; predicted; membrane ligand; curators' verdict: not expressed; PMID 7512726
Mdk (Midkine): listed by Baccin 2020, Cain 2020, LIANA mouse consensus, NicheNet v1, Skelly 2018, Yuzwa 2016; predicted; GrowthFactor; secreted ligand; curators' verdict: not expressed; PMID 10772929
Scgb1a1 (Uteroglobin): listed by Baccin 2020, Cain 2020, CellTalkDB, ConnectomeDB2025, LIANA mouse consensus, Skelly 2018; inferred from the human pair; secreted ligand; curators' verdict: not expressed; PMID 11278724
Alb (Albumin): listed by Baccin 2020, Cain 2020, ConnectomeDB2025, LIANA mouse consensus, Skelly 2018; inferred from the human pair; secreted ligand; curators' verdict: not expressed; PMID 8898021, 11158855
Cubn (Cubilin): listed by Baccin 2020, Cain 2020, CellTalkDB, LIANA mouse consensus, Skelly 2018; membrane ligand; curators' verdict: not expressed; PMID 11994745, 11595644
Lep (Leptin): listed by Cain 2020, CellTalkDB, ConnectomeDB2025, LIANA mouse consensus, Skelly 2018; inferred from the human pair; PMID 15131016
Lpl (Lipoprotein lipase): listed by Baccin 2020, Cain 2020, ConnectomeDB2025, LIANA mouse consensus, Skelly 2018; inferred from the human pair; ecm ligand; curators' verdict: not expressed; PMID 7686151
Tcn2 (Transcobalamin-2): listed by Cain 2020, CellTalkDB, ConnectomeDB2025, LIANA mouse consensus, Skelly 2018; inferred from the human pair; PMID 28351841, 8710919
Apoa1 (Apolipoprotein A-I): listed by CellTalkDB, LIANA mouse consensus, NicheNet v1; predicted; PMID 10766831
App (Amyloid-beta precursor protein): listed by CellTalkDB, ConnectomeDB2025, NicheNet v1; predicted; PMID 20637285
Gc (Vitamin D-binding protein): listed by CellTalkDB, ConnectomeDB2025, LIANA mouse consensus; inferred from the human pair; PMID 18194670
Ins2 (Insulin-2): listed by Baccin 2020, LIANA mouse consensus, NicheNet v1; predicted; secreted ligand; curators' verdict: not expressed; PMID 9773776
Agrn (Agrin): listed by LIANA mouse consensus, NicheNet v1; predicted
Apom (Apolipoprotein M): listed by CellTalkDB, ConnectomeDB2025; PMID 16099815
Avp (Vasopressin-neurophysin 2-copeptin): listed by LIANA mouse consensus, NicheNet v1; predicted
Clu (Clusterin): listed by CellTalkDB, ConnectomeDB2025; inferred from the human pair; PMID 10567218, 11772027, 7768901
Cst3 (Cystatin-C): listed by CellTalkDB, ConnectomeDB2025; inferred from the human pair; PMID 17462596
Egf (Pro-epidermal growth factor): listed by LIANA mouse consensus, NicheNet v1; predicted
Hspg2 (Basement membrane-specific heparan sulfate proteoglycan core protein): listed by LIANA mouse consensus, NicheNet v1; predicted
Ins1 (Insulin-1): listed by Cain 2020, ConnectomeDB2025; inferred from the human pair; PMID 9773776
Plg (Plasminogen): listed by Baccin 2020, CellTalkDB; secreted ligand; curators' verdict: not expressed; PMID 7673355, 10073957
Trf: listed by LIANA mouse consensus, NicheNet v1; predicted
Ttr (Transthyretin): listed by NicheNet v1, Yuzwa 2016; predicted
Wnt5a (Protein Wnt-5a): listed by LIANA mouse consensus, NicheNet v1; predicted
Actr2 (Actin-related protein 2): listed by LIANA mouse consensus
Apoa2 (Apolipoprotein A-II): listed by LIANA mouse consensus
Apoa4 (Apolipoprotein A-IV): listed by LIANA mouse consensus
Apoc2 (Apolipoprotein C-II): listed by LIANA mouse consensus
Arf4 (ADP-ribosylation factor 4): listed by CellTalkDB; PMID 28366874
Arpc5 (Actin-related protein 2/3 complex subunit 5): listed by LIANA mouse consensus
Calcidiol: listed by MEBOCOST; metabolite transporter
Cripto (Teratocarcinoma-derived growth factor): listed by ConnectomeDB2025; inferred from the human pair; PMID 32876567
Dsg2 (Desmoglein-2): listed by NicheNet v1; predicted
Efnb1 (Ephrin-B1): listed by NicheNet v1; predicted
Efnb2 (Ephrin-B2): listed by NicheNet v1; predicted
F8 (Coagulation factor VIII): listed by LIANA mouse consensus
Gpc3 (Glypican-3): listed by LIANA mouse consensus
Hspa8 (Heat shock cognate 71 kDa protein): listed by LIANA mouse consensus
INS: listed by Yuzwa 2016
Jag2 (Protein jagged-2): listed by NicheNet v1; predicted
Ltf (Lactotransferrin): listed by ConnectomeDB2025; inferred from the human pair; PMID 1464627
Selenop (Selenoprotein P): listed by CellTalkDB; PMID 22683052, 25974694
Thbs1 (Thrombospondin-1): listed by NicheNet v1; predicted

Receptor: Lrp2
Protein name: Low-density lipoprotein receptor-related protein 2